A compound

Properties
Formula: C12H14O3(C5H8)n

Reactions
2-Polyprenylphenol + CO2 <=> this compound (R04985, EC 4.1.1.98)
all-trans-Polyprenyl diphosphate + 4-Hydroxybenzoate <=> this compound + Diphosphate (R05000, EC 2.5.1.39)
this compound + 2 Reduced [2Fe-2S] ferredoxin + Oxygen + 2 H+ <=> 3,4-Dihydroxy-5-polyprenylbenzoate + 2 Oxidized [2Fe-2S] ferredoxin + H2O (R08770, EC 1.14.15.45, 1.14.13.-)

Pathways
Ubiquinone and other terpenoid-quinone biosynthesis (map00130)
Metabolic pathways (map01100)
Biosynthesis of secondary metabolites (map01110)
Biosynthesis of cofactors (map01240)

Modules
Ubiquinone biosynthesis, prokaryotes, chorismate (+ polyprenyl-PP) => ubiquinol (M00117)
Ubiquinone biosynthesis, eukaryotes, 4-hydroxybenzoate + polyprenyl-PP => ubiquinone (M00128)
Ubiquinone biosynthesis, O2-independent, prokaryotes, chorismate (+ polyprenyl-PP) => ubiquinol (M00989)

Classification
Lipids > PR  Prenol lipids > PR00 Other Prenol lipids

Name of this compound: 4-Hydroxy-3-polyprenylbenzoate
KEGG compound C05848
Also called: 4-Hydroxy-3-all-trans-polyprenylbenzoate; 3-Polyprenyl-4-hydroxybenzoate

Cross-references
PubChem: 8141
ChEBI: 1845 78396
